Reaction: NADPH2:quinone oxidoreductase
KEGG reaction R02364

## Equation
2 Quinone + NADPH + H+ <=> 2 Semiquinone + NADP+

## Compounds
  NADPH (C00005, C21H30N7O17P3)
  NADP+ (C00006, C21H29N7O17P3)
  H+ (C00080, H)
  Semiquinone (C05309)
  Quinone (C15602)

## Substrate-product pairs
  NADPH / NADP+ (RC00001)

## Enzymes
  NADPH:quinone reductase (EC 1.6.5.5)

## Cross-references
  RHEA: 14272
